L-carnitine Synthesis
The Importance of the Fatty Acid Transporter L-Carnitine in Non-Alcoholic Fatty Liver Disease (NAFLD). Dragana Savic, et al. Nutrients. 2020 Aug;12(8):2178. PMC7469009, F1

L-carnitine Synthesis. Endogenous L-carnitine synthesis. L-carnitine is biosynthesized from trimethyl-lysine (TML). At least four enzymes are involved in the overall biosynthesis pathway. These are trimethyl-lysine dioxygenase (TMLD), 3-hydroxy-N-trimethyllysine aldolase (HTMLA), 4-N-trimethylaminobutyraldehyde dehydrogenase (TMABA-DH) and γ-butyrobetaine dioxygenase (BBD). * The double arrow represents additional steps between HTML and γ-butyrobetaine, which are 3-hydroxy-N-trimethyllysine aldolase (HTMLA) that catalyzes 4-N-trimethylaminobutyraldehyde, which then is catalyzed by 4-N-trimethylaminobutyraldehyde dehydrogenase (TMABA-DH) into γ-butyrobetaine.
